Mechanism, consequences and therapeutic targeting of abnormal IL-15 signaling in cutaneous T-cell lymphoma
Mechanism, consequences and therapeutic targeting of abnormal IL-15 signaling in cutaneous T-cell lymphoma. Anjali Mishra, et al. Cancer Discov. ;6(9):986-1005. PMC5388135, F7

(A) Epigenetic regulation of IL-15 transcription by Zeb1 in normal and malignant T-cells. Excessive methylation at the Zeb1 binding site promotes the aberrant production of IL-15 from CD4+ T cells. (B) Autocrine IL-15 production and consequent signaling in CD4+ T cells induces expression of chromatin modifiers HDAC1 and HDAC6. Upregulation of HDAC1 positively regulates expression of oncomir miR-21. Collectively, the deregulation of these enzymes by aberrant IL-15 signaling contributes to malignant transformation of a normal T-cell.

Possible Mus musculus genes, matched automatically to the figure's text: Zeb1, Hdac1, Hdac6
